Quinol (cpd00415) in ModelSEED biochemistry

formula C6H6O2, charge 0, mass 110.0; SMILES Oc1ccc(O)cc1; InChIKey QIGBRXMKCJKVMJ-UHFFFAOYSA-N

Synonyms: 1,4-Benzenediol; 1,4-Dihydroxybenzene; 1,4-benzenediol; 4-Hydroxyphenol; Benzene-1,4-diol; Eldoquin; Hydroquinone; benzene-1,4-diol

KEGG C00530; MetaCyc HYDROQUINONE; ChEBI 17594; BiGG hqn

Formed in:
- O2 + 4 H+ + 4 Benzenediol <=> 2 H2O + 4 Quinol (rxn00059, EC 1.10.3.2)
- NADH + O2 + 2 H+ + 4-Hydroxybenzoate => H2O + NAD + CO2 + Quinol (rxn00961, EC 1.14.13.64)
- NADPH + O2 + 2 H+ + 4-Hydroxybenzoate => H2O + NADP + CO2 + Quinol (rxn00963, EC 1.14.13.64)
- CELB + Chinone => Quinol + Cellobiose-1,5-lactone (rxn01700, EC 1.1.99.18)
- H+ + Gentisate => CO2 + Quinol (rxn01803, EC 4.1.1.62)
- Chinone + 6-7-Dimethyl-8--1-D-ribityllumazine => Quinol + 7-Hydroxy-6-methyl-8-ribityl lumazine (rxn03081)
- NADPH + H+ + Chinone => NADP + Quinol (rxn03558, EC 1.6.5.6)
- 2 GSH + Chloroquinol <=> Oxidized glutathione + Quinol (rxn03579, EC 1.97.1.-)
- H2O + 4-Hydroxyphenylacetate <=> Acetate + Quinol (rxn04702, EC 3.1.1.-, 3.1.1.2)
- H2O + 2 Chinone + Phenylacetyl-CoA => 2 Quinol + Phenylglyoxylyl-CoA (rxn04999, EC 1.17.5.1)
- H+ [outside] + Quinol [outside] <=> H+ [inside] + Quinol [inside] (rxn05678)
- 2 H+ + Chinone => Quinol (rxn07087, EC 1.1.99.18)
- NADH + H+ + Chinone => NAD + Quinol (rxn07251, EC 1.6.5.2)
- H+ + Chinone + Reduced nicotinamide riboside => Quinol + N-Ribosylnicotinamide (rxn07252, EC 1.10.99.2)
- H2O + arbitin-6-phoshate <=> D-glucose-6-phosphate + Quinol (rxn11065)
- Glycerol-3-phosphate + Chinone => Glycerone-phosphate + Quinol (rxn14229, EC 1.1.5.3)
- S-Dihydroorotate + Chinone => Orotate + Quinol (rxn14299, EC 1.3.5.2)
- H2O + 4-Hydroxyphenyl-4-hydroxybenzoate => H+ + 4-Hydroxybenzoate + Quinol (rxn15970, EC 3.1.1.-)
- O2 + 2 H+ + 4-Hydroxybenzoate + NADH-P-OR-NOP <=> H2O + CO2 + Quinol + NAD-P-OR-NOP (rxn17091, EC 1.14.13.64)
- H2O + NADP + Hydroxyquinol => NADPH + O2 + ADP + Quinol (rxn31717, EC 1.14.13.-)
- Quinate + p-Benzosemiquinone <=> H+ + Quinol + 5-Dehydroquinate (rxn35593, EC 1.1.5.8)
- Reduced nicotinamide riboside + p-Benzosemiquinone <=> Quinol + N-Ribosylnicotinamide (rxn35609, EC 1.10.99.2)
- H2O + Phenylacetyl-CoA + 2 p-Benzosemiquinone <=> 2 H+ + 2 Quinol + Phenylglyoxylyl-CoA (rxn35636, EC 1.17.5.1)
- 2 H2S2O3 + p-Benzosemiquinone <=> H+ + Quinol + Tetrathionate (rxn35652, EC 1.8.5.2)
- L-Malate + p-Benzosemiquinone <=> Oxaloacetate + H+ + Quinol (rxn36758, EC 1.1.5.4)
- NADPH + p-Benzosemiquinone <=> NADP + Quinol (rxn36784, EC 1.6.5.2)
- NADH + p-Benzosemiquinone <=> NAD + Quinol (rxn36785, EC 1.6.5.2)
- Shikimate + p-Benzosemiquinone <=> H+ + Quinol + 3-Dehydroshikimate (rxn37548, EC 1.1.5.8)
- S-Dihydroorotate + p-Benzosemiquinone <=> H+ + Orotate + Quinol (rxn39000, EC 1.3.5.2)
- 2 NADH + p-Benzosemiquinone => 2 NAD + H+ + Quinol (rxn39005, EC 1.6.99.5)
- Glycerol-3-phosphate + p-Benzosemiquinone <=> H+ + Glycerone-phosphate + Quinol (rxn39010, EC 1.1.5.3)
- H2O + 4-Hydroxyphenyl acetate => Acetate + H+ + Quinol (rxn39781)
- Quinol [inside] <=> Quinol [outside] (rxn42691)
- H2O + H+ + p-Aminophenol => NH3 + Quinol (rxn42899, EC 3.5.4.-)
- NADH + O2 + H+ + Phenol => H2O + NAD + Quinol (rxn46500, EC 1.14.13.M33)
- GSH + 2-(glutathion-S-yl)-hydroquinone <=> Oxidized glutathione + Quinol (rxn53225)
Consumed in:
- O2 + 2 Quinol => 2 H2O + 2 Chinone (rxn01699, EC 1.14.18.1)
- Quinol + beta-D-Glucose 6-phosphate => H2O + Arbutin-6P (rxn03481, EC 3.2.1.86)
- O2 + Quinol => H+ + 4-Hydroxymuconic semialdehyde (rxn03560, EC 1.13.11.-, 1.13.11.66)
- UDP-glucose + Quinol => UDP + H+ + Ursin (rxn04022, EC 2.4.1.218)
- NADPH + O2 + H+ + Quinol => H2O + NADP + Hydroxyquinol (rxn04666, EC 1.14.13.-)
- H+ + Cl- + Oxidized glutathione + Quinol <=> 2 GSH + Chloroquinol (rxn06893, EC 2.5.1.-)
- 6 H+ + Nitrite + Quinol + 6 e- <=> 3 H2O + p-Aminophenol (rxn06920)
- D-glucose-6-phosphate + Quinol => H2O + Arbutin-6P (rxn08025, EC 3.2.1.86)
- Quinol + 2 NO => H2O + Chinone + Nitrous oxide (rxn11932, EC 1.7.99.7)
- Quinol + UDP-GLUCOSE => UDP + H+ + Ursin (rxn17567, EC 2.4.1.218)
- O2 + 4 Quinol => 2 H2O + 4 p-Benzosemiquinone (rxn36752, EC 1.10.3.2)
- O2 + H+ + Quinol + Methane => H2O + Methanol + p-Benzosemiquinone (rxn37114, EC 1.14.18.3)
- O2 + 4 Catechol + Quinol => 2 H2O + H+ + 5 p-Benzosemiquinone (rxn39004, EC 1.10.3.2)
- Quinol => Hydroxyquinol (rxn42856)
- H2O2 + Quinol => 2 H2O + Chinone (rxn44770)
- D-Glucose + Quinol => H2O + Ursin (rxn46078)
- H+ + Cl- + Oxidized glutathione + Quinol <=> 2 GSH (rxn47850)
- Quinol => GSH + 2-(glutathion-S-yl)-hydroquinone (rxn48444)